MNXR188161: Guanosine exchange

Reaction: guanosine (MNXM1103400) [side 1] = guanosine (MNXM1103400) [side 2]
Mass and charge balanced. Transport between compartments.

The same reaction in each source database:
- BiGG EX_gsn_e (Guanosine exchange): Guanosine [model boundary] = Guanosine [extracellular]
- BiGG GSNt (Guanosine facilated transport in cytosol): Guanosine [cytosol] = Guanosine [extracellular]
- BiGG GSNtex (Guanosine transport via diffusion (extracellular to periplasm)): Guanosine [periplasm] = Guanosine [extracellular]
- BiGG GSNtl (Guanosine facilated transport from lysosome): Guanosine [cytosol] = Guanosine [lysosome]
- BiGG GSNtm (Guanosine facilated transport in mitochondria): Guanosine [mitochondrion] = Guanosine [cytosol]
- Rhea 75371: guanosine(in) = guanosine(out)
- SABIO-RK 14420: Guanosine [inside] <=> Guanosine [outside]
- ModelSEED rxn08672 (guanosine transport via diffusion (extracellular to periplasm); EX_gsn_e; GSNtex; guanosine transport via diffusion): Guanosine [inside] = Guanosine [outside]
- ModelSEED rxn10897 (TRANS-RXNAVI-26458.ce.brachyexp.GUANOSINE_GUANOSINE; EX_gsn_e; guanosine transport via diffusion): Guanosine [outside] = Guanosine [inside]
- VMH GSNt: Guanosine [extracellular] => Guanosine [cytosol]
- VMH GSNtex: Guanosine [extracellular] => Guanosine [periplasm]
- VMH GSNtl: Guanosine [lysosome] => Guanosine [cytosol]
- VMH GSNtm: Guanosine [cytosol] => Guanosine [mitochondrion]
